A compound

Properties
- Formula: C8H15OSR

Reactions
- this compound + NAD+ <=> trans-Oct-2-enoyl-[acp] + NADH + H+ (R04958, EC 1.3.1.9, 2.3.1.-)
- this compound + NADP+ <=> trans-Oct-2-enoyl-[acp] + NADPH + H+ (R04959, EC 1.3.1.10, 1.3.1.104)
- this compound + Malonyl-[acyl-carrier protein] <=> 3-Oxodecanoyl-[acp] + CO2 + Acyl-carrier protein (R04960, EC 2.3.1.179, 2.3.1.41)
- this compound + [Lipoyl-carrier protein]-L-lysine <=> [Protein]-N6-(octanoyl)-L-lysine + Acyl-carrier protein (R07766, EC 2.3.1.181)
- this compound + H2O <=> Acyl-carrier protein + Octanoic acid (R08157, EC 3.1.2.21)
- this compound + Lipoyl-carrier protein E2 <=> [Lipoyl-carrier protein E2]-N6-octanoyl-L-lysine + Acyl-carrier protein (R12427, EC 2.3.1.181)
- this compound + Glycine cleavage system H <=> [Glycine cleavage system H]-N6-octanoyl-L-lysine + Acyl-carrier protein (R12428, EC 2.3.1.181)
- this compound + CoA <=> Octanoyl-CoA + Acyl-carrier protein (R12430, EC 2.3.1.-)

Pathways
- Fatty acid biosynthesis (map00061)
- Lipoic acid metabolism (map00785)
- Metabolic pathways (map01100)
- Fatty acid metabolism (map01212)
- Biosynthesis of cofactors (map01240)

Modules
- Fatty acid biosynthesis, elongation (M00083)
- Lipoic acid biosynthesis, plants and bacteria, octanoyl-ACP => dihydrolipoyl-E2/H (M00881)
- Lipoic acid biosynthesis, eukaryotes, octanoyl-ACP => dihydrolipoyl-H (M00882)
- Lipoic acid biosynthesis, animals and bacteria, octanoyl-ACP => dihydrolipoyl-H => dihydrolipoyl-E2 (M00883)

Networks
- Lipoic acid metabolism (nt06032)

Classification
- Lipids > FA  Fatty acyls > FA07 Fatty esters > FA0706 Fatty acyl ACPs

Name of this compound: Octanoyl-[acp]
KEGG compound C05752
Also called: Octanoyl-[acyl-carrier protein]

Comment
- Generic compound in reaction hierarchy

Cross-references
- PubChem: 8047
- LIPIDMAPS: LMFA07060010
